Neurl2 (MGI:MGI:3043305)
GO-CAM causal activity model. Organism: Mus musculus.

Annotated activities:
- Neurl2 acts causally upstream of or within sarcomere organization [mutant phenotype: PMID 14960280]
- Neurl2 acts causally upstream of or within myofibril assembly [mutant phenotype: PMID 14960280]
- Neurl2 has protein binding; input Elob [physical interaction: PMID 14960280]
- Neurl2 has protein binding; input Rbx1 [physical interaction: PMID 14960280]
- Neurl2 has protein binding; input Ctnnb1 [physical interaction: PMID 14960280]
Other statements:
- Neurl2 (located in muscle tendon junction) [direct assay: PMID 14960280]
- Neurl2 (part of VCB complex) [direct assay: PMID 14960280]